Arachidonic acid metabolism (KEGG pathway; reactions matched in BKMS-react)

1. (5Z,13E)-(15S)-9alpha,11alpha-epidioxy-15-hydroxyprosta-5,13-dienoate = (5Z,13E)-(15S)-9alpha,11alpha-epoxy-15-hydroxythromboxa-5,13-dienoate
   enzyme: thromboxane-A synthase (EC 5.3.99.5) [Homo sapiens CYP2S1, TBXAS1; Mus musculus Cyp2s1, Tbxas1]
   note: natural substrates
   ids: KEGG R02268; MetaCyc THROMBOXANE-A-SYNTHASE-RXN; BRENDA BR12
2. (5Z,13E)-(15S)-9alpha,11alpha-epidioxy-15-hydroxyprosta-5,13-dienoate = (5Z,13E)-(15S)-11alpha,15-dihydroxy-9-oxoprosta-5,13-dienoate
   enzyme: prostaglandin-E synthase (EC 5.3.99.3) [Homo sapiens PTGES2, PTGES, PTGES3; Mus musculus Ptges2, Ptges, Ptges3]
   note: natural substrates
   ids: KEGG R02265; MetaCyc PROSTAGLANDIN-E-SYNTHASE-RXN; SABIO-RK 2232; BRENDA BR48832
3. (5Z,13E,15S)-11alpha,15-dihydroxy-9-oxoprost-5,13-dienoate + NAD+ = (5Z,13E)-11alpha-hydroxy-9,15-dioxoprost-5,13-dienoate + NADH + H+
   enzyme: 15-hydroxyprostaglandin dehydrogenase (NAD+) (EC 1.1.1.141) [Homo sapiens HPGD; Mus musculus Hpgd]; prostaglandin-E2 9-reductase (EC 1.1.1.189) [Homo sapiens CBR1; Mus musculus Cbr1]
   note: natural substrates
   ids: KEGG R02580; MetaCyc 1.1.1.141-RXN; SABIO-RK 2487; BRENDA BR29207
4. (15S)-15-hydroxy-5,8,11-cis-13-trans-icosatetraenoate + NADP+ = 15-oxo-5,8,11-cis-13-trans-icosatetraenoate + NADPH + H+
   enzyme:  (EC 1.1.1); 15-hydroxyicosatetraenoate dehydrogenase (EC 1.1.1.232) [Homo sapiens HPGD; Mus musculus Hpgd]
   note: natural substrates
   ids: KEGG R04518; MetaCyc 1.1.1.232-RXN,RXN-23431; BRENDA BR29270
5. (15S)-15-hydroxy-5,8,11-cis-13-trans-icosatetraenoate + NAD+ = 15-oxo-5,8,11-cis-13-trans-icosatetraenoate + NADH + H+
   enzyme: 15-hydroxyicosatetraenoate dehydrogenase (EC 1.1.1.232) [Homo sapiens HPGD; Mus musculus Hpgd]
   note: natural substrates
   ids: KEGG R04517; MetaCyc 1.1.1.232-RXN_WOP; BRENDA BR29270_WOP
6. (5Z,13E)-(15S)-9alpha,15-dihydroxy-11-oxoprosta-5,13-dienoate + NADP+ = (5Z,13E)-9alpha-hydroxy-11,15-dioxoprosta-5,13-dienoate + NADPH + H+
   enzyme: prostaglandin-E2 9-reductase (EC 1.1.1.189) [Homo sapiens CBR1; Mus musculus Cbr1]; 15-hydroxyprostaglandin-D dehydrogenase (NADP+) (EC 1.1.1.196) [Homo sapiens CBR1; Mus musculus Cbr1]
   note: natural substrates
   ids: KEGG R02800; MetaCyc 1.1.1.196-RXN; BRENDA BR33662
7. (5Z,13E)-(15S)-6,9alpha-epoxy-11alpha,15-dihydroxyprosta-5,13-dienoate + NADP+ = (5Z,13E)-6,9alpha-epoxy-11alpha-hydroxy-15-oxoprosta-5,13-dienoate + NADPH + H+
   enzyme: 15-hydroxyprostaglandin-D dehydrogenase (NADP+) (EC 1.1.1.196) [Homo sapiens CBR1; Mus musculus Cbr1]; 15-hydroxyprostaglandin-I dehydrogenase (NADP+) (EC 1.1.1.231)
   note: natural substrates
   ids: KEGG R03520; MetaCyc 1.1.1.231-RXN; BRENDA BR33677
8. (7E,9E,11Z,14Z)-(5S,6R)-6-(cystein-S-yl)-5-hydroxyicosa-7,9,11,14-tetraenoate + NADPH + H+ + O2 = 20-hydroxyleukotriene E4 + NADP+ + H2O
   enzyme: leukotriene-E4 20-monooxygenase (EC 1.14.13.34)
   note: natural substrates
   ids: KEGG R04256; MetaCyc LEUKOTRIENE-E4-20-MONOOXYGENASE-RXN; BRENDA BR40421
9. leukotriene C4 = leukotriene A4 + glutathione
   enzyme: leukotriene-C4 synthase (EC 4.4.1.20) [Homo sapiens GSTM4, LTC4S, MGST2, MGST3; Mus musculus Gstm4, Ltc4s, Mgst2, Mgst3]
   note: natural substrates
   ids: KEGG R03059; MetaCyc LEUKOTRIENE-C4-SYNTHASE-RXN; SABIO-RK 8569; BRENDA BR48007
10. (5Z,9E,14Z)-(8xi,11R,12S)-11,12-epoxy-8-hydroxyicosa-5,9,14-trienoate + H2O = (5Z,9E,14Z)-(8xi,11xi,12S)-8,11,12-trihydroxyicosa-5,9,14-trienoate
   enzyme: hepoxilin-epoxide hydrolase (EC 3.3.2.7)
   note: natural substrates
   ids: KEGG R04609,R07036; MetaCyc HEPOXILIN-EPOXIDE-HYDROLASE-RXN; BRENDA BR48210
11. (5Z,13E,15S)-9alpha,11alpha-epidioxy-15-hydroxyprosta-5,13-dienoate = (5Z,13E,15S)-6,9alpha-epoxy-11alpha,15-dihydroxyprosta-5,13-dienoate
   enzyme: prostaglandin-I synthase (EC 5.3.99.4) [Homo sapiens PTGIS; Mus musculus Ptgis]
   note: natural substrates
   ids: KEGG R02267; MetaCyc PROSTAGLANDIN-I-SYNTHASE-RXN; SABIO-RK 2234; BRENDA BR6442
12. (5Z,13E,15S)-9alpha,11alpha-epidioxy-15-hydroxyprosta-5,13-dienoate = (5Z,13E,15S)-9alpha,15-dihydroxy-11-oxoprosta-5,13-dienoate
   enzyme: Prostaglandin-D synthase (EC 5.3.99.2) [Homo sapiens HPGDS, PTGDS; Mus musculus Hpgds, Ptgds]; prostaglandin-E synthase (EC 5.3.99.3) [Homo sapiens PTGES2, PTGES, PTGES3; Mus musculus Ptges2, Ptges, Ptges3]; prostaglandin-I synthase (EC 5.3.99.4) [Homo sapiens PTGIS; Mus musculus Ptgis]
   note: natural substrates
   ids: KEGG R02266; MetaCyc PROSTAGLANDIN-D-SYNTHASE-RXN; SABIO-RK 2233; BRENDA BR9
13. prostaglandin F2alpha + NAD+ = 15-ketoprostaglandin F2alpha + NADH + H+
   enzyme: 15-hydroxyprostaglandin dehydrogenase (NAD+) (EC 1.1.1.141) [Homo sapiens HPGD; Mus musculus Hpgd]; 15-hydroxyprostaglandin-I dehydrogenase (NADP+) (EC 1.1.1.231)
   note: natural substrates
   ids: KEGG R02683; MetaCyc RXN-21138; BRENDA BS187205
14. prostaglandin D2 + NADPH + H+ = prostaglandin 9alpha,11beta-F2 + NADP+
   enzyme: trans-1,2-dihydrobenzene-1,2-diol dehydrogenase (EC 1.3.1.20) [Homo sapiens AKR1C1, AKR1C2, DHDH; Mus musculus Dhdh]; no enzyme assigned; prostaglandin-F synthase (EC 1.1.1.188) [Homo sapiens AKR1C3]; 3alpha(17beta)-hydroxysteroid dehydrogenase (NAD+) (EC 1.1.1.239) [Homo sapiens AKR1C3, HSD17B2, HSD17B8, HSD17B6, HSD17B10; Mus musculus Hsd17b2, Hsd17b8, Hsd17b6, Hsd17b10]; 17beta-estradiol 17-dehydrogenase (EC 1.1.1.62) [Homo sapiens AKR1C1, AKR1C2, AKR1C3, AKR1C4, HSD17B11, HSD17B12, HSD17B13, HSD17B1, HSD17B2, HSD17B3, HSD17B7, HSD17B8; Mus musculus Hsd17b11, Hsd17b12, Hsd17b13, Hsd17b1, Hsd17b2, Hsd17b3, Hsd17b7, Hsd17b8, Dhrs11, Hsd17b6, Hsd17b10]
   note: natural substrates
   ids: KEGG R02799; MetaCyc RXN-23402; SABIO-RK 7733; BRENDA BS371126
15. Prostaglandin D2 <=> Prostaglandin J2 + H2O
   enzyme: no enzyme assigned
   note: unclear reaction; natural substrates
   ids: KEGG R02801; MetaCyc RXN-23405
16. arachidonic acid + O2 = (12R)-hydroperoxy-(5Z,8Z,10E,14Z)-eicosatetraenoic acid
   enzyme:  (EC 1.13.11); arachidonate 12-lipoxygenase (EC 1.13.11.31) [Homo sapiens ALOX12, ALOX15; Mus musculus Alox12, Alox15, Alox12e]
   note: natural substrates
   ids: KEGG R07038; MetaCyc RXN66-657; BRENDA BS376303
17. arachidonic acid + 2 O2 = prostaglandin G2
   enzyme: no enzyme assigned; prostaglandin-endoperoxide synthase (EC 1.14.99.1) [Homo sapiens PTGS1, PTGS2; Mus musculus Ptgs1, Ptgs2]
   note: the former part (dioxygenase x2) of multi-step reaction (see R01599, R01590+R00073)   subsequently R00073; natural substrates, multi-step reaction
   ids: KEGG R01590; MetaCyc RXN-16678; SABIO-RK 1740; BRENDA BS387885
18. 15-ketoprostaglandin E2 + NADPH + H+ = 13,14-dihydro-15-keto-prostaglandin E2 + NADP+
   enzyme: 13,14-dehydro-15-oxoprostaglandin 13-reductase (EC 1.3.1.48) [Homo sapiens PTGR1, PTGR2, PTGR3; Mus musculus Ptgr1, Ptgr2, Ptgr3]
   note: natural substrates
   ids: KEGG R04557; MetaCyc 15-OXOPROSTAGLANDIN-13-REDUCTASE-RXN; SABIO-RK 10868; BRENDA BS395315
19. 15-ketoprostaglandin E2 + NADH + H+ = 13,14-dihydro-15-ketoprostaglandin E2 + NAD+
   enzyme: 13,14-dehydro-15-oxoprostaglandin 13-reductase (EC 1.3.1.48) [Homo sapiens PTGR1, PTGR2, PTGR3; Mus musculus Ptgr1, Ptgr2, Ptgr3]
   note: natural substrates
   ids: KEGG R04556; MetaCyc 15-OXOPROSTAGLANDIN-13-REDUCTASE-RXN_WOP; BRENDA BS451507
20. (5Z,11Z,14Z)-8,9-epoxyeicosa-5,11,14-trienoic acid + H2O = (5Z,11Z,14Z)-8,9-dihydroxyeicosa-5,11,14-trienoic acid
   enzyme: soluble epoxide hydrolase (EC 3.3.2.10) [Homo sapiens EPHX3, EPHX2; Mus musculus Ephx3, Ephx2; Saccharomyces cerevisiae S288C LAP2; Arabidopsis thaliana LKHA4]; microsomal epoxide hydrolase (EC 3.3.2.9) [Homo sapiens EPHX1; Mus musculus Ephx1]
   note: natural substrates
   ids: KEGG R07110; MetaCyc RXN-23424; SABIO-RK 7613; BRENDA BS403048
21. (5Z,8Z,11Z)-14,15-epoxyeicosa-5,8,11-trienoic acid + H2O = (5Z,8Z,11Z)-14,15-dihydroxyeicosa-5,8,11-trienoic acid
   enzyme: soluble epoxide hydrolase (EC 3.3.2.10) [Homo sapiens EPHX3, EPHX2; Mus musculus Ephx3, Ephx2; Saccharomyces cerevisiae S288C LAP2; Arabidopsis thaliana LKHA4]; microsomal epoxide hydrolase (EC 3.3.2.9) [Homo sapiens EPHX1; Mus musculus Ephx1]
   note: natural substrates
   ids: KEGG R07108; MetaCyc RXN-23426; SABIO-RK 7611; BRENDA BS403050,BS431276
22. (5Z,8Z,14Z)-11,12-epoxyeicosa-5,8,14-trienoic acid + H2O = (5Z,8Z,14Z)-11,12-dihydroxyeicosa-5,8,14-trienoic acid
   enzyme: soluble epoxide hydrolase (EC 3.3.2.10) [Homo sapiens EPHX3, EPHX2; Mus musculus Ephx3, Ephx2; Saccharomyces cerevisiae S288C LAP2; Arabidopsis thaliana LKHA4]; microsomal epoxide hydrolase (EC 3.3.2.9) [Homo sapiens EPHX1; Mus musculus Ephx1]
   note: natural substrates
   ids: KEGG R07109; MetaCyc RXN-23425; SABIO-RK 7612; BRENDA BS403051
23. (8Z,11Z,14Z)-5,6-epoxyeicosa-8,11,14-trienoic acid + H2O = (8Z,11Z,14Z)-5,6-dihydroxyeicosa-8,11,14-trienoic acid
   enzyme: soluble epoxide hydrolase (EC 3.3.2.10) [Homo sapiens EPHX3, EPHX2; Mus musculus Ephx3, Ephx2; Saccharomyces cerevisiae S288C LAP2; Arabidopsis thaliana LKHA4]; microsomal epoxide hydrolase (EC 3.3.2.9) [Homo sapiens EPHX1; Mus musculus Ephx1]
   note: natural substrates
   ids: KEGG R07111; MetaCyc RXN-23422; BRENDA BS403082
24. (6Z,8E,10E,14Z)-(5S,12R)-5,12-dihydroxyicosa-6,8,10,14-tetraenoate + [reduced NADPH-hemoprotein reductase] + O2 = (6Z,8E,10E,14Z)-(5S,12R)-5,12,20-trihydroxyicosa-6,8,10,14-tetraenoate + [oxidized NADPH-hemoprotein reductase] + H2O
   enzyme: phylloquinone omega-hydroxylase (EC 1.14.14.78) [Homo sapiens CYP4F2, CYP4F11]; leukotriene-B4 20-monooxygenase (EC 1.14.14.94) [Homo sapiens CYP4F2, CYP4F3; Mus musculus Cyp4f14]
   note: CYP4F2/3; natural substrates, generic, protein
   ids: KEGG R03866; BRENDA BR36761
25. arachidonate + [reduced NADPH-hemoprotein reductase] + O2 = 20-hydroxy-5,8,11,14-eicosatetraenoic acid + [oxidized NADPH-hemoprotein reductase] + H2O
   enzyme: phylloquinone omega-hydroxylase (EC 1.14.14.78) [Homo sapiens CYP4F2, CYP4F11]; docosahexaenoic acid omega-hydroxylase (EC 1.14.14.79) [Homo sapiens CYP4F2, CYP4F3, CYP4F11, CYP4V2; Mus musculus Cyp4v2]; long-chain fatty acid omega-monooxygenase (EC 1.14.14.80) [Homo sapiens CYP2U1, CYP4A11, CYP4A22, CYP4F11, CYP4V2; Mus musculus Cyp2u1, Cyp4a10, Cyp4v2; Arabidopsis thaliana CYP704B1, CYP86A1]; leukotriene-B4 20-monooxygenase (EC 1.14.14.94) [Homo sapiens CYP4F2, CYP4F3; Mus musculus Cyp4f14]
   note: CYP4A1/2/3/8/11, CYP4F1/4, CYP2U1, CYP4F2/3; natural substrates, generic, protein
   ids: KEGG R07041; BRENDA BS375050
26. prostaglandin G2 + AH2 = prostaglandin H2 + A + H2O
   enzyme: no enzyme assigned; prostaglandin-endoperoxide synthase (EC 1.14.99.1) [Homo sapiens PTGS1, PTGS2; Mus musculus Ptgs1, Ptgs2]
   note: the latter part (peroxidase) of multi-step reaction (see R01599, R01590+R00073)   following after R01590; natural substrates, multi-step reaction, generic
   ids: KEGG R00073; MetaCyc RXN-16677; BRENDA BS415735
27. 12(S)-HPETE <=> Hepoxilin A3
   enzyme: hydroperoxy icosatetraenoate isomerase (EC 5.4.4.7) [Homo sapiens CYP2J2, ALOXE3; Mus musculus Aloxe3]
   note: natural substrates
   ids: KEGG R07039; MetaCyc RXN-14948
28. 12(S)-HPETE <=> Hepoxilin B3
   enzyme: hydroperoxy icosatetraenoate isomerase (EC 5.4.4.7) [Homo sapiens CYP2J2, ALOXE3; Mus musculus Aloxe3]
   note: natural substrates
   ids: KEGG R07040
29. 2 Glutathione + 5(S)-HPETE <=> Glutathione disulfide + 5(S)-HETE + H2O
   enzyme: phospholipid-hydroperoxide glutathione peroxidase (EC 1.11.1.12) [Homo sapiens GPX1, GPX2, GPX4, GSTA1, GSTA2; Mus musculus Gpx1, Gpx2, Gpx4, Gsta1, Gsta2; Arabidopsis thaliana GPX1, GPX6]; glutathione peroxidase (EC 1.11.1.9) [Homo sapiens CP, GPX1, GPX2, GPX3, GPX4, GPX6; Mus musculus Cp, Gpx1, Gpx2, Gpx3, Gpx4, Gpx6; Saccharomyces cerevisiae S288C GRX1, GRX2, GPX1, URE2; Escherichia coli K-12 btuE; Arabidopsis thaliana GPX2, GPX3, GPX4, GPX5, GPX7, GPX8]
   note: natural substrates
   ids: KEGG R07034; MetaCyc RXN-20570; SABIO-RK 7538
30. Prostaglandin E2 <=> Prostaglandin A2 + H2O
   enzyme: no enzyme assigned
   note: unclear reaction; |FRAME: 5Z13E-15S-1115-DIHYDROXY-9-OXOPROS "Prostaglandin E2"| loses water moiety and transforms to |FRAME: CPD-21228|. The latter is further transformed to |FRAME: CPD-24163|. |FRAME: CPD-24163 "Prostaglandin C2"| can be also transformed to |FRAME: CPD-24162| |CITS: [234423]|.; natural substrates
   ids: KEGG R02583; MetaCyc RXN-22183
31. Prostaglandin B2 <=> Prostaglandin C2
   enzyme: no enzyme assigned;  (EC 5.3.3)
   note: |FRAME: 5Z13E-15S-1115-DIHYDROXY-9-OXOPROS "Prostaglandin E2"| loses water moiety and transforms to |FRAME: CPD-21228|. The latter is further transformed to |FRAME: CPD-24163|, which can be also transformed to |FRAME: CPD-24162| |CITS: [234423]|.; natural substrates
   ids: KEGG R05057; MetaCyc RXN-22184
32. Prostaglandin I2 + H2O <=> 6-Keto-prostaglandin F1alpha
   enzyme:  (EC SPONTANEOUS)
   note: multi-step reaction   non-enzymatic; natural substrates, multi-step reaction
   ids: KEGG R03521; MetaCyc RXN-23398
33. Thromboxane A2 + H2O <=> Thromboxane B2
   enzyme:  (EC SPONTANEOUS)
   note: non-enzymatic; natural substrates
   ids: KEGG R03878; MetaCyc RXN-23416
34. Leukotriene D4 + H2O <=> Leukotriene E4 + Glycine
   enzyme:  (EC 2.3.2); membrane dipeptidase (EC 3.4.13.19) [Homo sapiens DPEP1, DPEP2; Mus musculus Dpep1, Dpep2]
   note: dipeptidase; natural substrates
   ids: KEGG R05055; MetaCyc RXN66-337
35. 2 Glutathione + 15(S)-HPETE <=> Glutathione disulfide + (15S)-15-Hydroxy-5,8,11-cis-13-trans-eicosatetraenoate + H2O
   enzyme: phospholipid-hydroperoxide glutathione peroxidase (EC 1.11.1.12) [Homo sapiens GPX1, GPX2, GPX4, GSTA1, GSTA2; Mus musculus Gpx1, Gpx2, Gpx4, Gsta1, Gsta2; Arabidopsis thaliana GPX1, GPX6]
   note: The reduction of HpETE to HETE was initially attributed to |FRAME: EC-1.11.1.9| |CITS: [6816802][10549853]|. However, several studies have found that this enzyme is neither required nor kinetically competent for conversion of HpETE to HETE |CITS: [ 3086940][2501828]|. The reaction may be catalyzed by |FRAME: EC-1.11.1.12|.; natural substrates
   ids: KEGG R07035; MetaCyc RXN66-490
36. 15(S)-HPETE <=> 15H-11,12-EETA
   enzyme: unspecific monooxygenase (EC 1.14.14.1) [Homo sapiens CYP1A1, CYP1A2, CYP1B1, CYP26C1, CYP2A7, CYP2A13, CYP2C8, CYP2C9, CYP2C18, CYP2C19, CYP2D7, CYP2E1; Mus musculus Cyp1a1, Cyp1a2, Cyp1b1, Cyp2c37, Cyp2c38, Cyp2c39, Cyp2c54, Cyp2c55, Cyp26c1, Cyp2a4, Cyp2a5, Cyp2a12; Arabidopsis thaliana CYP86A2, CYP86A4, CYP86A7, CYP86A8; Bacillus subtilis subsp. subtilis str. 168 cypB, cypD]
   note: CYP2J2/5/9, CYP2C8/11; natural substrates
   ids: KEGG R07042
37. 15(S)-HPETE <=> 11H-14,15-EETA
   enzyme: unspecific monooxygenase (EC 1.14.14.1) [Homo sapiens CYP1A1, CYP1A2, CYP1B1, CYP26C1, CYP2A7, CYP2A13, CYP2C8, CYP2C9, CYP2C18, CYP2C19, CYP2D7, CYP2E1; Mus musculus Cyp1a1, Cyp1a2, Cyp1b1, Cyp2c37, Cyp2c38, Cyp2c39, Cyp2c54, Cyp2c55, Cyp26c1, Cyp2a4, Cyp2a5, Cyp2a12; Arabidopsis thaliana CYP86A2, CYP86A4, CYP86A7, CYP86A8; Bacillus subtilis subsp. subtilis str. 168 cypB, cypD]
   note: CYP2J2/5/9, CYP2C8/11; natural substrates
   ids: KEGG R07043
38. Phosphatidylcholine + H2O <=> 1-Acyl-sn-glycero-3-phosphocholine + Arachidonate
   enzyme: phospholipase A2 (EC 3.1.1.4) [Homo sapiens ABHD3, PLA2G1B, PLA2G4A, PLA2G4B, PLA2G4C, PLA2G4D, PLA2G4E, PLA2G4F, PLA2G3, PLA2G5, PLA2G2A, PLA2G2D; Mus musculus Abhd3, Pla2g1b, Pla2g4a, Pla2g4b, Pla2g4c, Pla2g4d, Pla2g4e, Pla2g4f, Pla2g3, Pla2g5, Pla2g2a, Pla2g2c; Saccharomyces cerevisiae S288C LPL1; Escherichia coli K-12 pldA; Arabidopsis thaliana PLA2-ALPHA, PLA2-BETA, PLA2-GAMMA, PLA2-DELTA]
   note: natural substrates
   ids: KEGG R01317
39. 20-OH-Leukotriene B4 <=> 20-COOH-Leukotriene B4
   enzyme: no enzyme assigned
   note: incomplete reaction   possibly multi-step reaction; natural substrates, multi-step reaction
   ids: KEGG R04616
40. 6-Keto-prostaglandin F1alpha + Acceptor <=> 6-Keto-prostaglandin E1 + Reduced acceptor
   enzyme: no enzyme assigned
   note: natural substrates, generic
   ids: KEGG R05059
41. Thromboxane B2 + Acceptor <=> 11-Dehydro-thromboxane B2 + Reduced acceptor
   enzyme: no enzyme assigned
   note: natural substrates, generic
   ids: KEGG R05060
42. Leukotriene E4 + L-Glutamate <=> Leukotriene F4 + H2O
   enzyme:  (EC 2.3.2)
   note: natural substrates
   ids: KEGG R05207
43. 5,6-Epoxytetraene + H2O <=> Lipoxin A4
   enzyme:  (EC 3.3.2)
   note: natural substrates
   ids: KEGG R07031
44. 5,6-Epoxytetraene + H2O <=> Lipoxin B4
   enzyme:  (EC 3.3.2)
   note: natural substrates
   ids: KEGG R07032
45. Arachidonate + [Reduced NADPH---hemoprotein reductase] + Oxygen <=> 19(S)-HETE + [Oxidized NADPH---hemoprotein reductase] + H2O
   enzyme:  (EC 1.14.14); unspecific monooxygenase (EC 1.14.14.1) [Homo sapiens CYP1A1, CYP1A2, CYP1B1, CYP26C1, CYP2A7, CYP2A13, CYP2C8, CYP2C9, CYP2C18, CYP2C19, CYP2D7, CYP2E1; Mus musculus Cyp1a1, Cyp1a2, Cyp1b1, Cyp2c37, Cyp2c38, Cyp2c39, Cyp2c54, Cyp2c55, Cyp26c1, Cyp2a4, Cyp2a5, Cyp2a12; Arabidopsis thaliana CYP86A2, CYP86A4, CYP86A7, CYP86A8; Bacillus subtilis subsp. subtilis str. 168 cypB, cypD]; long-chain fatty acid omega-monooxygenase (EC 1.14.14.80) [Homo sapiens CYP2U1, CYP4A11, CYP4A22, CYP4F11, CYP4V2; Mus musculus Cyp2u1, Cyp4a10, Cyp4v2; Arabidopsis thaliana CYP704B1, CYP86A1]
   note: CYP2E1, CYP2J9, CYP2U1, CYP1A2, CYP2C19, CYP3A5, CYP4A11, CYP4F8; natural substrates, generic, protein
   ids: KEGG R07046
46. Arachidonate + Oxygen <=> 11(R)-HPETE
   enzyme:  (EC 1.13.11)
   note: natural substrates
   ids: KEGG R07047
47. Arachidonate + Oxygen + NADPH + H+ <=> 14,15-EET + NADP+ + H2O
   enzyme:  (EC 1.14.14); unspecific monooxygenase (EC 1.14.14.1) [Homo sapiens CYP1A1, CYP1A2, CYP1B1, CYP26C1, CYP2A7, CYP2A13, CYP2C8, CYP2C9, CYP2C18, CYP2C19, CYP2D7, CYP2E1; Mus musculus Cyp1a1, Cyp1a2, Cyp1b1, Cyp2c37, Cyp2c38, Cyp2c39, Cyp2c54, Cyp2c55, Cyp26c1, Cyp2a4, Cyp2a5, Cyp2a12; Arabidopsis thaliana CYP86A2, CYP86A4, CYP86A7, CYP86A8; Bacillus subtilis subsp. subtilis str. 168 cypB, cypD]
   note: CYP2C8/9/10/11/23/34/40, CYP2B, CYP2J2/4; natural substrates
   ids: KEGG R07048
48. Arachidonate + Oxygen <=> 9(S)-HPETE
   enzyme:  (EC 1.13.11)
   note: natural substrates
   ids: KEGG R07049
49. Arachidonate + Oxygen + NADPH + H+ <=> 11,12-EET + NADP+ + H2O
   enzyme:  (EC 1.14.14); unspecific monooxygenase (EC 1.14.14.1) [Homo sapiens CYP1A1, CYP1A2, CYP1B1, CYP26C1, CYP2A7, CYP2A13, CYP2C8, CYP2C9, CYP2C18, CYP2C19, CYP2D7, CYP2E1; Mus musculus Cyp1a1, Cyp1a2, Cyp1b1, Cyp2c37, Cyp2c38, Cyp2c39, Cyp2c54, Cyp2c55, Cyp26c1, Cyp2a4, Cyp2a5, Cyp2a12; Arabidopsis thaliana CYP86A2, CYP86A4, CYP86A7, CYP86A8; Bacillus subtilis subsp. subtilis str. 168 cypB, cypD]
   note: CYP2C8/9/10/11/23/34/40, CYP2B, CYP2J2/4, CYP4A2/3; natural substrates
   ids: KEGG R07050
50. Arachidonate + Oxygen + NADPH + H+ <=> 8,9-EET + NADP+ + H2O
   enzyme:  (EC 1.14.14); unspecific monooxygenase (EC 1.14.14.1) [Homo sapiens CYP1A1, CYP1A2, CYP1B1, CYP26C1, CYP2A7, CYP2A13, CYP2C8, CYP2C9, CYP2C18, CYP2C19, CYP2D7, CYP2E1; Mus musculus Cyp1a1, Cyp1a2, Cyp1b1, Cyp2c37, Cyp2c38, Cyp2c39, Cyp2c54, Cyp2c55, Cyp26c1, Cyp2a4, Cyp2a5, Cyp2a12; Arabidopsis thaliana CYP86A2, CYP86A4, CYP86A7, CYP86A8; Bacillus subtilis subsp. subtilis str. 168 cypB, cypD]
   note: CYP2C9/10/11/23/34/40, CYP2B, CYP2J2/4; natural substrates
   ids: KEGG R07051
51. Arachidonate + Oxygen + NADPH + H+ <=> 5,6-EET + NADP+ + H2O
   enzyme:  (EC 1.14.14); unspecific monooxygenase (EC 1.14.14.1) [Homo sapiens CYP1A1, CYP1A2, CYP1B1, CYP26C1, CYP2A7, CYP2A13, CYP2C8, CYP2C9, CYP2C18, CYP2C19, CYP2D7, CYP2E1; Mus musculus Cyp1a1, Cyp1a2, Cyp1b1, Cyp2c37, Cyp2c38, Cyp2c39, Cyp2c54, Cyp2c55, Cyp26c1, Cyp2a4, Cyp2a5, Cyp2a12; Arabidopsis thaliana CYP86A2, CYP86A4, CYP86A7, CYP86A8; Bacillus subtilis subsp. subtilis str. 168 cypB, cypD]
   note: CYP2C10/11/23/34/40, CYP2B, CYP2J2/4; natural substrates
   ids: KEGG R07052
52. Arachidonate + Oxygen + NADPH + H+ <=> 16(R)-HETE + NADP+ + H2O
   enzyme: unspecific monooxygenase (EC 1.14.14.1) [Homo sapiens CYP1A1, CYP1A2, CYP1B1, CYP26C1, CYP2A7, CYP2A13, CYP2C8, CYP2C9, CYP2C18, CYP2C19, CYP2D7, CYP2E1; Mus musculus Cyp1a1, Cyp1a2, Cyp1b1, Cyp2c37, Cyp2c38, Cyp2c39, Cyp2c54, Cyp2c55, Cyp26c1, Cyp2a4, Cyp2a5, Cyp2a12; Arabidopsis thaliana CYP86A2, CYP86A4, CYP86A7, CYP86A8; Bacillus subtilis subsp. subtilis str. 168 cypB, cypD]
   note: natural substrates
   ids: KEGG R07054
53. leukotriene A4 + H2O = leukotriene B4
   enzyme: leukotriene-A4 hydrolase (EC 3.3.2.6) [Homo sapiens LTA4H; Mus musculus Lta4h]
   note: natural substrates
   ids: KEGG R03057; MetaCyc LEUKOTRIENE-A4-HYDROLASE-RXN; SABIO-RK 2902; BRENDA BR48209
54. Prostaglandin J2 <=> Delta-12-Prostaglandin J2
   enzyme: no enzyme assigned
   note: natural substrates
   ids: KEGG R05058; MetaCyc RXN-23406
55. prostaglandin H2 + NADPH + H+ = (5Z,13E)-(15S)-9alpha,11alpha,15-trihydroxyprosta-5,13-dienoate + NADP+
   enzyme:  (EC 1.1.1); prostaglandin-F synthase (EC 1.1.1.188) [Homo sapiens AKR1C3]; prostaglandin-E2 9-reductase (EC 1.1.1.189) [Homo sapiens CBR1; Mus musculus Cbr1]; NADPH dehydrogenase (EC 1.6.99.1) [Homo sapiens PYROXD1; Mus musculus Pyroxd1; Saccharomyces cerevisiae S288C OYE2, OYE3; Bacillus subtilis subsp. subtilis str. 168 namA]
   note: 9,11-endoperoxide prostaglandin H2 reductase; natural substrates
   ids: KEGG R02264; MetaCyc RXN-21136; SABIO-RK 7732; BRENDA BS257134
56. hepoxilin B3 + H2O = trioxilin B3
   enzyme:  (EC 3.3.2); hepoxilin-epoxide hydrolase (EC 3.3.2.7)
   note: natural substrates
   ids: KEGG R07037; BRENDA BS448671
57. Prostaglandin A2 <=> Prostaglandin C2
   enzyme: no enzyme assigned
   note: |FRAME: 5Z13E-15S-1115-DIHYDROXY-9-OXOPROS "Prostaglandin E2"| loses water moiety and transforms to |FRAME: CPD-21228|. The latter is further transformed to |FRAME: CPD-24163|. |FRAME: CPD-24163 "Prostaglandin C2"| can be also transformed to |FRAME: CPD-24162| |CITS: [234423]|.; natural substrates
   ids: KEGG R05056; MetaCyc RXN-22182
58. 15H-11,12-EETA + H2O <=> 11,12,15-THETA
   enzyme: unspecific monooxygenase (EC 1.14.14.1) [Homo sapiens CYP1A1, CYP1A2, CYP1B1, CYP26C1, CYP2A7, CYP2A13, CYP2C8, CYP2C9, CYP2C18, CYP2C19, CYP2D7, CYP2E1; Mus musculus Cyp1a1, Cyp1a2, Cyp1b1, Cyp2c37, Cyp2c38, Cyp2c39, Cyp2c54, Cyp2c55, Cyp26c1, Cyp2a4, Cyp2a5, Cyp2a12; Arabidopsis thaliana CYP86A2, CYP86A4, CYP86A7, CYP86A8; Bacillus subtilis subsp. subtilis str. 168 cypB, cypD]
   note: CYP2J2/5/9; natural substrates
   ids: KEGG R07044
59. 11H-14,15-EETA + H2O <=> 11,14,15-THETA
   enzyme: unspecific monooxygenase (EC 1.14.14.1) [Homo sapiens CYP1A1, CYP1A2, CYP1B1, CYP26C1, CYP2A7, CYP2A13, CYP2C8, CYP2C9, CYP2C18, CYP2C19, CYP2D7, CYP2E1; Mus musculus Cyp1a1, Cyp1a2, Cyp1b1, Cyp2c37, Cyp2c38, Cyp2c39, Cyp2c54, Cyp2c55, Cyp26c1, Cyp2a4, Cyp2a5, Cyp2a12; Arabidopsis thaliana CYP86A2, CYP86A4, CYP86A7, CYP86A8; Bacillus subtilis subsp. subtilis str. 168 cypB, cypD]
   note: CYP2J2/5/9; natural substrates
   ids: KEGG R07045
60. arachidonate + O2 = (5Z,8Z,10E,14Z)-(12S)-12-hydroperoxyicosa-5,8,10,14-tetraenoate
   enzyme: arachidonate 12-lipoxygenase (EC 1.13.11.31) [Homo sapiens ALOX12, ALOX15; Mus musculus Alox12, Alox15, Alox12e]
   note: natural substrates
   ids: KEGG R01596; MetaCyc ARACHIDONATE-12-LIPOXYGENASE-RXN; SABIO-RK 1745; BRENDA BR37067
61. arachidonate + O2 = (5Z,8Z,11Z,13E)-(15S)-15-hydroperoxyicosa-5,8,11,13-tetraenoate
   enzyme: linoleate 13S-lipoxygenase (EC 1.13.11.12) [Homo sapiens ALOX15; Mus musculus Alox15; Arabidopsis thaliana LOX2, LOX3, LOX4, LOX6]; arachidonate 15-lipoxygenase (EC 1.13.11.33) [Homo sapiens ALOX12, ALOX15, ALOX15B; Mus musculus Alox12, Alox15]
   note: natural substrates
   ids: KEGG R01593; MetaCyc ARACHIDONATE-15-LIPOXYGENASE-RXN; SABIO-RK 1742; BRENDA BR47601
62. arachidonate + O2 = (6E,8Z,11Z,14Z)-(5S)-5-hydroperoxyicosa-6,8,11,14-tetraenoate
   enzyme: arachidonate 5-lipoxygenase (EC 1.13.11.34) [Homo sapiens ALOX5; Mus musculus Alox5]
   note: first step of two-step reaction (R08527, R01595+R03058)   subsequently R03058; natural substrates
   ids: KEGG R01595; MetaCyc ARACHIDONATE-5-LIPOXYGENASE-RXN; SABIO-RK 1744; BRENDA BR49525
63. arachidonate + O2 = (5Z,9E,11Z,14Z)-(8S)-8-hydroperoxyeicosa-5,9,11,14-tetraenoate
   enzyme:  (EC 1.13.11); arachidonate 8-lipoxygenase (EC 1.13.11.40)
   note: natural substrates
   ids: KEGG R07053; MetaCyc ARACHIDONATE-8-LIPOXYGENASE-RXN; BRENDA BS375051
64. arachidonate + O2 = (5Z,9E,11Z,14Z)-(8R)-8-hydroperoxyicosa-5,9,11,14-tetraenoate
   enzyme: arachidonate 8-lipoxygenase (EC 1.13.11.40)
   note: natural substrates
   ids: KEGG R01594; BRENDA BR40471
65. Leukotriene B4 + NAD+ <=> 12-Keto-leukotriene B4 + H+ + NADH
   enzyme: 13,14-dehydro-15-oxoprostaglandin 13-reductase (EC 1.3.1.48) [Homo sapiens PTGR1, PTGR2, PTGR3; Mus musculus Ptgr1, Ptgr2, Ptgr3]
   note: NADP+ (see R03864); natural substrates
   ids: KEGG R03863
66. Leukotriene B4 + NADP+ <=> 12-Keto-leukotriene B4 + H+ + NADPH
   enzyme: 13,14-dehydro-15-oxoprostaglandin 13-reductase (EC 1.3.1.48) [Homo sapiens PTGR1, PTGR2, PTGR3; Mus musculus Ptgr1, Ptgr2, Ptgr3]
   note: NAD+ (see R03863); natural substrates
   ids: KEGG R03864
67. Delta-12-Prostaglandin J2 <=> 15-Deoxy-Delta12,14-PGJ2 + H2O
   enzyme: no enzyme assigned
   note: natural substrates
   ids: KEGG R07067; MetaCyc RXN-23407
68. (5Z,13E)-(15S)-9alpha,11alpha,15-trihydroxyprosta-5,13-dienoate + NADP+ = (5Z,13E)-(15S)-11alpha,15-dihydroxy-9-oxoprosta-5,13-dienoate + NADPH + H+
   enzyme: carbonyl reductase (NADPH) (EC 1.1.1.184) [Homo sapiens CBR1, CBR3, DHRS4; Mus musculus Cbr1, Cbr2, Cbr3, Dhrs4]; prostaglandin-E2 9-reductase (EC 1.1.1.189) [Homo sapiens CBR1; Mus musculus Cbr1]; 15-hydroxyprostaglandin dehydrogenase (NADP+) (EC 1.1.1.197) [Homo sapiens CBR1; Mus musculus Cbr1]
   note: natural substrates
   ids: KEGG R02581; MetaCyc PROSTAGLANDIN-E2-9-REDUCTASE-RXN; SABIO-RK 2488; BRENDA BR36706
69. (6E,8Z,11Z,14Z)-(5S)-5-hydroperoxyicosa-6,8,11,14-tetraenoate = leukotriene A4 + H2O
   enzyme: arachidonate 5-lipoxygenase (EC 1.13.11.34) [Homo sapiens ALOX5; Mus musculus Alox5]
   note: second step of two-step reaction (R08527, R01595+R03058)   following after R01595; The product of the second reaction, (7E,9E,11Z,14Z)-(5S,6S)-5,6 epoxyicosa-7,9,11,14-tetraenoate, is leukotriene A(4).; natural substrates
   ids: KEGG R03058; MetaCyc RXN-8647; BRENDA BR49526
Gene names in square brackets are Swiss-Prot proteins with that EC number.